Reaction: arsenate + 2'-deoxyinosine = 2-Deoxy-D-ribose 1-arsenate + hypoxanthine
Not balanced or not checked.
Compounds:
- arsenate (MNXM1137656; chebi:48597), HAsO4, charge -2, SMILES [H]O[As](=O)([O-])[O-]
- 2'-deoxyinosine (MNXM935; chebi:28997), C10H12N4O4, charge 0, SMILES O=C1NC=NC2=C1N=CN2[C@H]1C[C@H](O)[C@@H](CO)O1
- 2-Deoxy-D-ribose 1-arsenate (MNXM163653; sabiorkM:28630)
- hypoxanthine (MNXM732487; chebi:17368), C5H4N4O, charge 0, SMILES O=C1NC=NC2=C1NC=N2

The same reaction in each source database:
- SABIO-RK: Deoxyinosine + Arsenate = Hypoxanthine + 2-Deoxy-D-ribose 1-arsenate

Names: purine-nucleoside phosphorylase
EC numbers: 2.4.2.1 (purine-nucleoside phosphorylase)
Source identifiers: SABIO-RK 13268
MetaNetX MNXR131899
